Reaction class: C1b-C6a:C1b+*+*-*+O6a+O6a:C8y-C8y
KEGG reaction class RC01409 (atom-type changes at the reaction centre, the different atoms and the matched atoms)

## Substrate-product pairs
  Salicylate / 3-(2-Hydroxyphenyl)propanoate

## Reactions
  3-(2-Hydroxyphenyl)propanoate + ATP + CoA + FAD + NAD+ <=> Salicylate + AMP + Diphosphate + FADH2 + Acetyl-CoA + NADH + H+ (R05537)

## Pathways
  Polycyclic aromatic hydrocarbon degradation (rn00624)
  Microbial metabolism in diverse environments (rn01120)
